coumarin (Homo sapiens): relations recorded in Recon X
These relations were computed from reaction records, so a cited paper may support only one of the underlying steps.

coumarin is used to produce umbelliferone [PMID 9827545, 15196988, 15579107, 15665333].